Curated chemical-gene interactions, Comparative Toxicogenomics Database
Organism: Gallus gallus

Interactions in context:
- the compound inhibits the reaction [[6-fluorotestosterone co-treated with Norgestrel] binds to and results in increased activity of AR protein] (PMID 33049310)

Compound: tebuconazole (MeSH C087114)
